Organism: Aspergillus fumigatus (strain CBS 144.89 / FGSC A1163 / CEA10) (Neosartorya fumigata)

Member: Cytoplasmic tRNA 2-thiolation protein 2, gene ncs2, UniProt B0Y1E7
  Location: Cytoplasm
  Function: Plays a central role in 2-thiolation of mcm(5)S(2)U at tRNA wobble positions of tRNA(Lys), tRNA(Glu) and tRNA(Gln). May act by forming a heterodimer with ncs6 that ligates sulfur from thiocarboxylated urm1 onto the uridine of tRNAs at wobble position. Prior mcm(5) tRNA modification by the elongator complex is required for 2-thiolation. May also be involved in protein urmylation.
  Evidence for the pathway: by sequence model
Member: Adenylyltransferase and sulfurtransferase uba4, gene uba4, UniProt B0Y0P7, EC 2.7.7.80, 2.8.1.11
  [molybdopterin-synthase sulfur-carrier protein]-C-terminal Gly-Gly + ATP + H(+) = [molybdopterin-synthase sulfur-carrier protein]-C-terminal Gly-Gly-AMP + diphosphate [RHEA:43616]
  [molybdopterin-synthase sulfur-carrier protein]-C-terminal Gly-Gly-AMP + S-sulfanyl-L-cysteinyl-[cysteine desulfurase] + AH2 = [molybdopterin-synthase sulfur-carrier protein]-C-terminal-Gly-aminoethanethioate + L-cysteinyl-[cysteine desulfurase] + A + AMP + 2 H(+) [RHEA:48612]
  Cofactors: Zn(2+)
  Location: Cytoplasm, cytosol
  Evidence for the pathway: by sequence model

Pathway: 5-methoxycarbonylmethyl-2-thiouridine-tRNA biosynthesis (trna modification) in Aspergillus fumigatus (strain CBS 144.89 / FGSC A1163 / CEA10) (Neosartorya fumigata).
